stellariose and mediose biosynthesis

Source: MetaCyc pathway diagram

Processes:
1. UDP-α-D-galactose + myo-inositol => UDP + H+ + galactinol
   catalysed by: galactinol synthase; galactinol synthase (needs or is activated by L-dithiothreitol, Mn2+); fagopyranosyl synthase / galactinol synthase; galactinol synthase / fagopyritol synthase (needs or is activated by Mn2+)
2. 2 raffinose => lychnose + sucrose
   catalysed by: lychnose synthase
3. 2 raffinose => mediose + sucrose
   catalysed by: mediose synthase / stellariose synthase
4. sucrose + galactinol => raffinose + myo-inositol
   catalysed by: galactosyltransferase / raffinose synthase (inhibited by Ni2+, 1,5-dideoxy-1,5-imino-D-galactitol, myo-inositol); raffinose synthase (inhibited by Al3+, Mn2+, Ag+, Hg2+, Zn2+)
5. lychnose + raffinose => sucrose + stellariose
   catalysed by: mediose synthase / stellariose synthase

Identifier: PWY-6525
